Organism: Homo sapiens
Assembly: Heterodimer

Components:
BCL2L11 (Bcl-2-like protein 11, UniProt O43521), 1 copy
BCL2 (Apoptosis regulator Bcl-2, UniProt P10415), 1 copy

Evidence: physical interaction evidence used in manual assertion (ECO:0000353); intact:EBI-707839
References: PMID 14634621, PMID 25618543

Complex: BIM:BCL-2 complex
Complex Portal accession: CPX-1990
Also called: BIM:BCL-2; BIM:BCL2; BCL-2:BIM; BCL2:BIM

Pro-apoptotic complex. BH3 domain-containing BIM interacts with and inhibits anti-apoptotic BCL-2.

Gene Ontology: BIM-BCL-2 complex (GO:0097141); positive regulation of apoptotic process (GO:0043065)